AscF, Terpene cyclase (MITE MITE0000378; uniprot A0A455RAK9, genpept BBF25318.1)

Organism: Acremonium egyptiacum
Cluster: ascochlorin (MIBiG BGC0001923)

Reaction 1: cyclization. Cyclization of intermediate terpenoid in the ascochlorin biosynthetic pathway.
  CC(=CCc1c(O)c(Cl)c(C)c(C=O)c1O)CCC=C(C)CCC1OC1(C)C => CC(=CCc1c(O)c(Cl)c(C)c(C=O)c1O)CCC1(C)C(C)CCC(=O)C1C (Following protonation of the terminal epoxide of Ilicicolin A epoxide, AscF converts ilicicolin A via a monocyclic tertiarycation to ilicicolin C.) [intermediate]
  reaction SMARTS: [#6:1]-[#6:2](-[#6:17]-[#6:18]-[#6:19]=[#6:20](-[#6:22]-[#6:23]\[#6:24]1-[#6:26](-[#6:28])(-[#6:27])-[#8:25]-1)-[#6:21])=[#6:3]-[#6:4]-[#6:5]1:[#6:15](-[#8:16]):[#6:12](-[#6:13]=[#8:14]):[#6:10](-[#6:11]):[#6:8](-[Cl:9]):[#6:6]:1-[#8:7]>>[#6:1]-[#6:2](-[#6:17]-[#6:18]-[#6:19]1(\[#6:27])-[#6:26](\[#6:28])-[#6&H0:24](=[#8:25])-[#6:23]-[#6:22]-[#6:20]-1\[#6:21])=[#6:3]-[#6:4]-[#6:5]1:[#6:15](-[#8:16]):[#6:12](-[#6:13]=[#8:14]):[#6:10](-[#6:11]):[#6:8](-[Cl:9]):[#6:6]:1-[#8:7]
  Rhea 63096, EC 5.4.99
  evidence: In vitro assay, Knock-out studies; doi:10.1073/pnas.1819254116

References: doi:10.1073/pnas.1819254116